NDUFA9 (Homo sapiens): relations recorded in Comparative Toxicogenomics Database
Pathway Commons computed the links between genes from records about chemicals. Many just mean that two genes share a chemical or a treatment in the cited papers.

NDUFA9 has its expression controlled by IFNB1 [PMID 16826196].
NDUFA9 has its state changed by AQP7 [PMID 11972053, 32406909]; AQP9 [PMID 11972053, 19341753, 32406909]; AS3MT [PMID 28537708, 32406909]; CTSL [PMID 23968587, 32406909]; GSTO1 [PMID 16930657, 32406909]; PNP [PMID 12928150, 19248796, 32406909]; RFK [PMID 21308351, 25526675]; SLCO1B1 [PMID 16479312, 32406909].
NDUFA9 is affected by 4-hydroxyphenyl retinamide [PMID 16570282]; Arsenic Trioxide [PMID 22521957]; Bisphenol B [PMID 34186270]; CGP 52608 [PMID 28238834]; FAD [PMID 14681455, 16756485, 16828051, 24344204, 30030361]; N-methyl-4-phenylpyridinium [PMID 24806433]; aflatoxin B1 [PMID 27153756]; all-trans-retinoic acid [PMID 16826196]; aristolochic acid A [PMID 33212167]; arsenite(3-) [PMID 32406909]; bisphenol A [PMID 37567409]; bisphenol F [PMID 34186270]; cannabidiol [PMID 31699976]; cyclosporin A [PMID 25562108]; dicrotophos [PMID 28302478]; doxorubicin [PMID 29385562]; ivermectin [PMID 32959892]; paracetamol [PMID 25704631, 29067470]; perfluorooctanoic acid [PMID 26879310]; phenobarbital [PMID 19159669]; rotenone [PMID 18191903]; thapsigargin [PMID 22378314]; thimerosal [PMID 27188386]; valproic acid [PMID 17292431, 25979313, 29154799]; zidovudine [PMID 16894629].
NDUFA9 is in a complex with G3BP1; RORA.